Complex: High-throughput cluster 178
Organism: Saccharomyces cerevisiae S288C
Source: YHTP2008, clusters from affinity purification and mass spectrometry

Subunits:
CSR1
SSA3
SSA4